# LECT2
Organism: Homo sapiens

Complexes listed under this subunit:
LECT2 x2 [PDB; PDB:8g2v, PDB:5b0h]